CPD-8592 (cpd25353) in ModelSEED biochemistry

formula C6H8O7R, charge -1; SMILES *O[C@@H]1O[C@H](C(=O)[O-])[C@@H](O)[C@H](O)[C@H]1O

Synonyms: D-glucosyluronate-N-acetyl-1,3-beta-D-galactosaminyl-[proteoglycan]; beta-D-glucosyluronate-(1->3)-N-acetyl-beta-D-galactosaminyl-(1->4)-beta-D-glucuronosyl-[proteoglycan]; beta-D-glucosyluronate-[chondroitin/dermatan]

MetaCyc CPD-8592

Formed in:
- UDPglucuronate + GalNAc-chondroitin-dermatan <=> UDP + CPD-8592 (rxn17577, EC 2.4.1.226)
Consumed in:
- UDP-N-acetyl-D-galactosamine + CPD-8592 <=> UDP + H+ + GalNAc-chondroitin-dermatan (rxn17542, EC 2.4.1.175)